# beta-D-glucuronoside glucuronosohydrolase
KEGG reaction R08127

[Equation]
Luteolin 7-O-[beta-D-glucuronosyl-(1->2)-beta-D-glucuronide]-4'-O-beta-D-glucuronide + H2O <=> Luteolin 7-O-[beta-D-glucuronosyl-(1->2)-beta-D-glucuronide] + D-Glucuronate

[Compounds]
- H2O (C00001, H2O)
- D-Glucuronate (C00191, C6H10O7)
- Luteolin 7-O-[beta-D-glucuronosyl-(1->2)-beta-D-glucuronide]-4'-O-beta-D-glucuronide (C04900, C33H34O24)
- Luteolin 7-O-[beta-D-glucuronosyl-(1->2)-beta-D-glucuronide] (C12632, C27H26O18)

[Substrate-product pairs]
- Luteolin 7-O-[beta-D-glucuronosyl-(1->2)-beta-D-glucuronide]-4'-O-beta-D-glucuronide / Luteolin 7-O-[beta-D-glucuronosyl-(1->2)-beta-D-glucuronide] (RC00171)
- D-Glucuronate / Luteolin 7-O-[beta-D-glucuronosyl-(1->2)-beta-D-glucuronide]-4'-O-beta-D-glucuronide (RC00714)

[Pathways]
- Flavone and flavonol biosynthesis (map00944)

[Enzymes]
- beta-glucuronidase (EC 3.2.1.31)

[Orthologs]
- beta-glucuronidase (uidA, GUSB, K01195): human GUSB; E. coli uidA
